Candidate Homo sapiens genes, from OCR of the figure and alias matching: USP39

Caption: Synthesis of sterols and triterpenoid saponins in oat. Cyclization of 2,3-oxidosqualene to cycloartenol (the committed precursor for sterol biosynthesis) or to β-amyrin (the first committed step in the avenacin biosynthetic pathway) is catalyzed by the oxidosqualene cyclase enzymes cycloartenol synthase and β-amyrin synthase, respectively. The biochemical defects of characterized sad mutants are indicated.
Paper: A gene cluster for secondary metabolism in oat: Implications for the evolution of metabolic diversity in plants. X. Qi, et al. Proc Natl Acad Sci U S A. 2004 May 25;101(21):8233-8238. PMC419586, F1
Pathway figure: Synthesis of sterols and triterpenoid saponins in oat
